Organism: Homo sapiens
Category: Drug Action

Proteins
DNA topoisomerase 2-alpha (TOP2A, P11388); Canalicular multispecific organic anion transporter 2 (ABCC3, O15438)

Compounds and other labels in the diagram
Apoptosis; Cell cycle; Inhibition; Magnesium; Valrubicin

Summary
Valrubicin (N-trifluoroacetyladriamycin-14-valerate), also known as Valstar, is a chemotherapy drug from the anthracycline class. It is a semisynthetic analog of doxorubicin. Valrubicin has a more rapid uptake in the tumors than doxorubicin. Moreover, it does not have the preferential negative ion binding in cell membranes thought to be the cause for the cardiac toxicity of doxorubicin. This drug is used to treat BCG-resistant bladder carcinoma and is administered directly in the bladder (intravesical). Valrubicin affects a variety of interrelated biological functions, mostly the one involving the nucleic acid metabolism. It does DNA intercalation, then, it inhibits the incorporation of nucleosides into nucleic acids, causes extensive chromosomal damage, and arrests the cell cycle in the G2 phase. A principal mechanism of its action, mediated by valrubicin metabolites, is interference with the normal DNA breaking-resealing action of DNA topoisomerase II. This drug inhibits the DNA topoisomerase by binding to its 2-alpha part. This action cause DNA strand breaks, partial unwinding/uncoiling of DNA, and inhibition of DNA and RNA synthesis. DNA damage leads to programmed cell death (apoptosis) of the cancer cells, preventing the growth and proliferation of cancer in patients.

References
PMID 29126136, PMID 7006761, PMID 16019763, PMID 2845399, PMID 8393377, PMID 9795238, PMID 9813153, PMID 9738950, PMID 9827529

Pathway: Valrubicin Action Pathway (SMP0126130, PW127712)